One subsystem of Recon3D flux-consistent model, a genome-scale metabolic model of Homo sapiens, version 3.01: 211 reactions and 16 genes (part 1 of 2).

1. 11-Deoxycortisol Intracellular Transport
   11-Deoxycortisol [cytosol] ⇌ 11-Deoxycortisol [endoplasmic reticulum]
   Note: unknown mechanism NJ

2. 11-Deoxycorticosterone Intracellular Transport
   11-Deoxycorticosterone [cytosol] ⇌ 11-Deoxycorticosterone [endoplasmic reticulum]
   Note: unknown mechanism NJ

3. Glucuronidated Compound Transport
   5Alpha-Dihydrotestosterone Glucuronide [cytosol] ⇌ 5Alpha-Dihydrotestosterone Glucuronide [endoplasmic reticulum]
   Note: unknown mechanism, however glucuronidated metabolites need to get out of the cell NJ

4. 5 Alpha Dihydrotesterone Intracellular Transport
   17Beta-Hydroxy-5Alpha-Androstan-3-One [endoplasmic reticulum] ⇌ 17Beta-Hydroxy-5Alpha-Androstan-3-One [cytosol]
   Evidence: PMID 12770731
   Note: specific mechanism not known, proton dependence for trans-mit transport has been suggested, however directionality and stoichiometry has not yet been elucidated. see PMID: 12770731 and others NJ

5. Hydroxylated Testosterone Transport
   6-Beta-Hydroxy Testosterone [cytosol] ⇌ 6-Beta-Hydroxy Testosterone [endoplasmic reticulum]
   Note: unknown mechanism, inactivated testosterone transport to get out of cell NJ

6. Cholesterol Precursor Intracellular Transport
   Cholesta-5,7-Dien-3Beta-Ol [endoplasmic reticulum] ⇌ Cholesta-5,7-Dien-3Beta-Ol [cytosol]
   Evidence: PMID 12770731
   Note: specific mechanism not known, proton dependence for trans-mit transport has been suggested, however directionality and stoichiometry has not yet been elucidated. see PMID: 12770731 and others NJ

7. Acetaldehyde Reversible Transport, Endoplasmatic Reticulum
   Acetaldehyde [endoplasmic reticulum] ⇌ Acetaldehyde [cytosol]
   Evidence: PMID 9028626

8. Acetyl Coenzyme A Transport
   Acetyl Coenzyme A [cytosol] ⇌ Acetyl Coenzyme A [endoplasmic reticulum]
   Genes: SLC33A1
   Evidence: PMID 12739170
   Note: transport between cytosol and Golgi/ER presumed presumed facilitated transport, but unknown co-substrates, see PMID: 12739170, Hirabayashi et al NJ changed name from ACCOArt to ACCOAtr for consistency - NCD

9. Glucuronidated Compound Transport
   3Alpha-Hydroxy-5Beta-Androstan-17-One 3-Glucosiduronic Acid [cytosol] ⇌ 3Alpha-Hydroxy-5Beta-Androstan-17-One 3-Glucosiduronic Acid [endoplasmic reticulum]
   Note: unknown mechanism, however glucuronidated metabolites need to get out of the cell NJ

10. S-Adenosyl-L-Homocysteine Intracellular Diffusion
   S-Adenosyl-L-Homocysteine [cytosol] ⇌ S-Adenosyl-L-Homocysteine [endoplasmic reticulum]

11. S-Adenosyl-L-Methionine Intracellular Diffusion
   S-Adenosyl-L-Methionine [cytosol] ⇌ S-Adenosyl-L-Methionine [endoplasmic reticulum]

12. Glucuronidated Compound Transport, Endoplasmatic Reticulum
   Androsterone 3-Glucosiduronic Acid [cytosol] ⇌ Androsterone 3-Glucosiduronic Acid [endoplasmic reticulum]

13. Androsterone Intracellular Transport
   Androsterone [endoplasmic reticulum] ⇌ Androsterone [cytosol]
   Evidence: PMID 12770731
   Note: specific mechanism not known, proton dependence for trans-mit transport has been suggested, however directionality and stoichiometry has not yet been elucidated. see PMID: 12770731 and others NJ

14. Intracellular Transport
   Arachidonate [cytosol] ⇌ Arachidonate [endoplasmic reticulum]
   Note: unknown mechanism, presumed diffusion NJ

15. Utilized Transport
   Arachidonate [cytosol] + L-Carnitine [endoplasmic reticulum] ⇌ L-Carnitine [cytosol] + Arachidonate [endoplasmic reticulum]
   Evidence: PMID 17466261

16. Active Transport
   L-Carnitine [cytosol] ⇌ L-Carnitine [endoplasmic reticulum]
   Evidence: PMID 10460205, 1296165, 16288981, 17466261, 2199597, 6219439, 6361812, 8353366

17. Mitochondrial Carrier (Mc) Tcdb:2.A.29.8.3
   L-Carnitine [cytosol] + O-Acetylcarnitine [endoplasmic reticulum] ⇌ O-Acetylcarnitine [cytosol] + L-Carnitine [endoplasmic reticulum]
   Genes: SLC25A20
   Evidence: PMID 14598172, 1735445, 18406340, 1988962, 2351134, 2355017, 6361812, 7892212, 8132483

18. Facilitated Diffusion
   L-Carnitine [cytosol] + L-Palmitoylcarnitine [endoplasmic reticulum] ⇌ L-Palmitoylcarnitine [cytosol] + L-Carnitine [endoplasmic reticulum]
   Evidence: PMID 14598172, 1735445, 18406340, 1988962, 2351134, 2355017, 6361812, 7892212, 8132483

19. Utilized Transport
   L-Carnitine [endoplasmic reticulum] + Hexadecanoate (N-C16:0) [cytosol] ⇌ L-Carnitine [cytosol] + Hexadecanoate (N-C16:0) [endoplasmic reticulum]
   Evidence: PMID 17466261

20. Facilitated Diffusion
   L-Carnitine [cytosol] + Palmitoleoyl-Carnitine [endoplasmic reticulum] → Palmitoleoyl-Carnitine [cytosol] + L-Carnitine [endoplasmic reticulum]
   Evidence: PMID 14598172, 1735445, 18406340, 1988962, 2351134, 2355017, 6361812, 7892212, 8132483

21. Utilized Transport
   L-Carnitine [endoplasmic reticulum] + Octadecenoate (N-C18:1) [cytosol] ⇌ L-Carnitine [cytosol] + Octadecenoate (N-C18:1) [endoplasmic reticulum]
   Evidence: PMID 17466261

22. Facilitated Diffusion
   L-Carnitine [cytosol] + Linoleyl Carnitine [endoplasmic reticulum] → L-Carnitine [endoplasmic reticulum] + Linoleyl Carnitine [cytosol]
   Evidence: PMID 14598172, 1735445, 18406340, 1988962, 2351134, 2355017, 6361812, 7892212, 8132483

23. Utilized Transport
   L-Carnitine [endoplasmic reticulum] + Stearidonic Acid C18:4, N-3 [cytosol] ⇌ L-Carnitine [cytosol] + Stearidonic Acid C18:4, N-3 [endoplasmic reticulum]
   Evidence: PMID 17466261

24. Utilized Transport
   L-Carnitine [endoplasmic reticulum] + Linoleate [cytosol] ⇌ L-Carnitine [cytosol] + Linoleate [endoplasmic reticulum]
   Evidence: PMID 17466261

25. Utilized Transport
   L-Carnitine [cytosol] + Gamma-Linolenate [endoplasmic reticulum] → L-Carnitine [endoplasmic reticulum] + Gamma-Linolenate [cytosol]
   Evidence: PMID 17466261

26. Utilized Transport
   L-Carnitine [endoplasmic reticulum] + Hexadecenoate (N-C16:1) [cytosol] ⇌ L-Carnitine [cytosol] + Hexadecenoate (N-C16:1) [endoplasmic reticulum]
   Evidence: PMID 17466261

27. Utilized Transport
   L-Carnitine [cytosol] + Alpha-Linolenate [endoplasmic reticulum] → L-Carnitine [endoplasmic reticulum] + Alpha-Linolenate [cytosol]
   Evidence: PMID 17466261

28. HMR 2817
   L-Carnitine [cytosol] + O-Octadecanoyl-R-Carnitine [endoplasmic reticulum] ⇌ O-Octadecanoyl-R-Carnitine [cytosol] + L-Carnitine [endoplasmic reticulum]
   Genes: SLC22A5

29. Carnitine O-Acetyltransferase, EC 2.3.1.7
   Coenzyme A + O-Octadecanoyl-R-Carnitine ⇌ L-Carnitine + Stearoyl Coenzyme A (N-C18:0 Coenzyme A)  (endoplasmic reticulum)
   Genes: CRAT

30. HMR 2821
   L-Carnitine [cytosol] + L-Oleoylcarnitine [endoplasmic reticulum] ⇌ L-Oleoylcarnitine [cytosol] + L-Carnitine [endoplasmic reticulum]
   Genes: SLC22A5

31. Carnitine O-Acetyltransferase, EC 2.3.1.7
   Coenzyme A + L-Oleoylcarnitine ⇌ L-Carnitine + Octadecenoyl Coenzyme A (N-C18:1 Coenzyme A)  (endoplasmic reticulum)
   Genes: CRAT
   Evidence: PMID 1735445, 1988962, 2355017, 6361812, 7892212

32. HMR 2851
   L-Carnitine [cytosol] + Docosanoylcarnitine [endoplasmic reticulum] ⇌ L-Carnitine [endoplasmic reticulum] + Docosanoylcarnitine [cytosol]
   Genes: SLC22A5

33. Carnitine O-Acetyltransferase, EC 2.3.1.7
   Coenzyme A + Docosanoylcarnitine ⇌ L-Carnitine + Docosanoyl Coenzyme A  (endoplasmic reticulum)
   Genes: CRAT

34. HMR 2857
   L-Carnitine [cytosol] + Octadecatrienoylcarnitine [endoplasmic reticulum] ⇌ L-Carnitine [endoplasmic reticulum] + Octadecatrienoylcarnitine [cytosol]
   Genes: SLC22A5

35. Carnitine O-Acetyltransferase, EC 2.3.1.7
   Coenzyme A + Octadecatrienoylcarnitine ⇌ L-Carnitine + Alpha-Linolenoyl Coenzyme A  (endoplasmic reticulum)
   Genes: CRAT

36. HMR 2861
   L-Carnitine [endoplasmic reticulum] + 6Z,9Z,12Z,15Z-Octadecatetraenoylcarnitine [cytosol] ⇌ L-Carnitine [cytosol] + 6Z,9Z,12Z,15Z-Octadecatetraenoylcarnitine [endoplasmic reticulum]
   Genes: SLC22A5

37. Utilized Transport
   L-Carnitine [cytosol] + Dihomo-Gamma-Linolenate [endoplasmic reticulum] → L-Carnitine [endoplasmic reticulum] + Dihomo-Gamma-Linolenate [cytosol]
   Evidence: PMID 17466261

38. Carnitine O-Acetyltransferase, EC 2.3.1.7
   L-Carnitine + Stearidonoyl Coenzyme A ⇌ Coenzyme A + 6Z,9Z,12Z,15Z-Octadecatetraenoylcarnitine  (endoplasmic reticulum)
   Genes: CRAT

39. HMR 2865
   L-Carnitine [endoplasmic reticulum] + 5Z,8Z,11Z,14Z,17Z-Eicosapentaenoylcarnitine [cytosol] ⇌ L-Carnitine [cytosol] + 5Z,8Z,11Z,14Z,17Z-Eicosapentaenoylcarnitine [endoplasmic reticulum]
   Genes: SLC22A5

40. HMR 2884
   L-Carnitine [cytosol] + Gamma-Linolenoylcarnitine [endoplasmic reticulum] ⇌ L-Carnitine [endoplasmic reticulum] + Gamma-Linolenoylcarnitine [cytosol]
   Genes: SLC22A5

41. Carnitine O-Acetyltransferase, EC 2.3.1.7
   L-Carnitine + Eicosa-5,8,11,14,17-All-Cis-Pentaenoyl Coenzyme A ⇌ Coenzyme A + 5Z,8Z,11Z,14Z,17Z-Eicosapentaenoylcarnitine  (endoplasmic reticulum)
   Genes: CRAT

42. Carnitine O-Acetyltransferase, EC 2.3.1.7
   Coenzyme A + Gamma-Linolenoylcarnitine ⇌ L-Carnitine + Gamma-Linolenoyl Coenzyme A  (endoplasmic reticulum)
   Genes: CRAT

43. HMR 2888
   L-Carnitine [cytosol] + 8Z,11Z,14Z-Eicosatrienoylcarnitine [endoplasmic reticulum] ⇌ L-Carnitine [endoplasmic reticulum] + 8Z,11Z,14Z-Eicosatrienoylcarnitine [cytosol]
   Genes: SLC22A5

44. Carnitine O-Acetyltransferase, EC 2.3.1.7
   Coenzyme A + 8Z,11Z,14Z-Eicosatrienoylcarnitine ⇌ L-Carnitine + Dihomo-Gamma-Linolenyl Coenzyme A  (endoplasmic reticulum)
   Genes: CRAT

45. Utilized Transport
   Dihomo-Gamma-Linolenyl Coenzyme A [cytosol] ⇌ Dihomo-Gamma-Linolenyl Coenzyme A [endoplasmic reticulum]
   Evidence: PMID 10049700, 10574970, 11389679, 11557028, 11564694, 12824232, 12930836, 14574404, 16288981, 911815

46. Utilized Transport
   Gamma-Linolenoyl Coenzyme A [cytosol] ⇌ Gamma-Linolenoyl Coenzyme A [endoplasmic reticulum]
   Evidence: PMID 10049700, 10574970, 11389679, 11557028, 11564694, 12824232, 12930836, 14574404, 16288981, 911815

47. Transport of Octadecenoyl Coeznyme A into the Enterocytes
   2 Octadecenoate (N-C18:1) [cytosol] ⇌ 2 Octadecenoate (N-C18:1) [endoplasmic reticulum]
   Genes: FABP1
   Evidence: PMID 9555061, 9054409, 9082452, 20522896, 19280719
   Note: crystal structure of LFAB revealed 2 binding sites (in contrast to IFAB which has 1:1 stoichiometry) for oleate (PMID: 9054409). LFAB is expressed in liver, kidney, intestine, pancreas, stomach and lung (PMCID: PMC2670638). Once the long chain fatty acids enter the enterocytes, bind to the FABP reversibly, for transport into the E.R. to reconstitute triacylglycerols (PMID: 20522896, PMID: 19280719).

48. Palmitate Er Export
   Hexadecanoate (N-C16:0) [endoplasmic reticulum] → Hexadecanoate (N-C16:0) [cytosol]

49. ADP/ATP Transporter, Endoplasmic Reticulum
   Adenosine Triphosphate [cytosol] + Adenosine Diphosphate [endoplasmic reticulum] ⇌ Adenosine Diphosphate [cytosol] + Adenosine Triphosphate [endoplasmic reticulum]

50. AMP/ATP Transporter, Endoplasmic Reticulum
   Adenosine Triphosphate [cytosol] + Adenosine Monophosphate [endoplasmic reticulum] ⇌ Adenosine Monophosphate [cytosol] + Adenosine Triphosphate [endoplasmic reticulum]

51. Glucuronidated Compound Transport
   Bis(Beta-Glucosyluronate)Bilirubin [cytosol] ⇌ Bis(Beta-Glucosyluronate)Bilirubin [endoplasmic reticulum]
   Note: unknown mechanism, however glucuronidated metabolites need to get out of the cell NJ

52. Glucuronidated Compound Transport
   Mono(Glucosyluronic Acid)Bilirubin [cytosol] ⇌ Mono(Glucosyluronic Acid)Bilirubin [endoplasmic reticulum]
   Note: unknown mechanism, however glucuronidated metabolites need to get out of the cell NJ

53. Lipid, Flip-Flop Intracellular Transport
   Bilirubin [cytosol] ⇌ Bilirubin [endoplasmic reticulum]
   Evidence: PMID 12840657
   Note: cholesterol precursor, transport by "diffusion" -> actually beleived to be flip-flop mechanism (PMID: 12840657). NJ

54. Resistance-Nodulation-Cell Division (Rnd) Tcdb:2.A.65.1.1
   Sodium [cytosol] + Bilirubin [cytosol] ⇌ Bilirubin [endoplasmic reticulum] + Sodium [endoplasmic reticulum]
   Genes: CP
   Evidence: PMID 11023036, 1554704, 18021224, 4553030, 8725559

55. Benzene Transporter, Endoplasmic Reticulum
   Benzoate [cytosol] ⇌ Benzoate [endoplasmic reticulum]

56. Carbamoyl Phosphate Transport, Endoplasmic Reticulum
   Orthophosphate [cytosol] + Diphosphate [cytosol] + Carbamoyl Phosphate [cytosol] ⇌ Carbamoyl Phosphate [endoplasmic reticulum] + Orthophosphate [endoplasmic reticulum] + Diphosphate [endoplasmic reticulum]
   Evidence: PMID 12192101, 8384451

57. Ceramide Transport Protein
   N-Acylsphingosine [cytosol] ⇌ N-Acylsphingosine [endoplasmic reticulum]
   Genes: CERT1
   Evidence: PMID 12803919, 14685229, 15596449, 15907394
   Note: non-vesicular intracellular transport of ceramide

58. Ceramide Transport Protein
   D-Glucosyl-N-Acylsphingosine [cytosol] ⇌ D-Glucosyl-N-Acylsphingosine [endoplasmic reticulum]
   Genes: CERT1
   Evidence: PMID 12803919, 14685229, 15596449, 15907394
   Note: non-vesicular intracellular transport of glucocerebroside

59. Choline Intracellular Transport
   Choline [endoplasmic reticulum] ⇌ Choline [cytosol]
   Note: unknown mechanism NJ

60. CO2 Endoplasmic Reticular Transport via Diffusion
   Carbon Dioxide [cytosol] ⇌ Carbon Dioxide [endoplasmic reticulum]

61. Transport of Coenzyme A, Endoplasmatic Reticulum
   Coenzyme A [cytosol] ⇌ Coenzyme A [endoplasmic reticulum]

62. Cortisol Intracellular Transport
   Cortisol [cytosol] ⇌ Cortisol [endoplasmic reticulum]
   Note: unknown mechanism NJ

63. Transport of Diacylglycerol, Endoplasmatic Reticulum
   Diglyceride [endoplasmic reticulum] → Diglyceride [cytosol]

64. Dehydroepiandrosterone Transport
   3Beta-Hydroxyandrost-5-En-17-One [endoplasmic reticulum] ⇌ 3Beta-Hydroxyandrost-5-En-17-One [cytosol]
   Evidence: PMID 11535246, 1588921

65. Transport of Hydroxylated Ebastine
   Hydroxylated Ebastine [endoplasmic reticulum] ⇌ Hydroxylated Ebastine [cytosol]
   Note: unknown mechanism, related cyp P450 metabolism reactions NJ

66. Transport of Ebastine
   Ebastine [endoplasmic reticulum] ⇌ Ebastine [cytosol]
   Note: unknown mechanism, related cyp P450 metabolism reactions NJ

67. Glucuronidated Compound Transport
   17Beta-Estradiol 3-Glucosiduronic Acid [cytosol] ⇌ 17Beta-Estradiol 3-Glucosiduronic Acid [endoplasmic reticulum]
   Note: unknown mechanism, however glucuronidated metabolites need to get out of the cell NJ

68. Transport of Estradiol, Endoplasmatic Reticulum
   Estradiol [endoplasmic reticulum] ⇌ Estradiol [cytosol]
   Evidence: PMID 12770731
   Note: specific mechanism not known, proton dependence for trans-mit transport has been suggested, however directionality and stoichiometry has not yet been elucidated. see PMID: 12770731 and others NJ

69. Glucuronidated Compound Transport
   16-Glucuronide-Estriol [cytosol] ⇌ 16-Glucuronide-Estriol [endoplasmic reticulum]
   Note: unknown mechanism, however glucuronidated metabolites need to get out of the cell NJ

70. Transport of Estriol, Endoplasmatic Reticulum
   Estriol [endoplasmic reticulum] ⇌ Estriol [cytosol]
   Evidence: PMID 12770731
   Note: specific mechanism not known, proton dependence for trans-mit transport has been suggested, however directionality and stoichiometry has not yet been elucidated. see PMID: 12770731 and others NJ

71. Glucuronidated Compound Transport
   Estrone 3-Glucosiduronic Acid [cytosol] ⇌ Estrone 3-Glucosiduronic Acid [endoplasmic reticulum]
   Note: unknown mechanism, however glucuronidated metabolites need to get out of the cell NJ

72. Transport of Estrone, Endoplasmatic Reticulum
   Estrone [endoplasmic reticulum] ⇌ Estrone [cytosol]
   Evidence: PMID 12770731
   Note: specific mechanism not known, proton dependence for trans-mit transport has been suggested, however directionality and stoichiometry has not yet been elucidated. see PMID: 12770731 and others NJ

73. Transport of FADH2, Endoplasmic Reticulum
   Flavin Adenine Dinucleotide Reduced [cytosol] → Flavin Adenine Dinucleotide Reduced [endoplasmic reticulum]
   Note: diffusion - but unidirectional uptake into ER (to avoid loops w/ NAD/NADP) NJ

74. Transport of FAD, Endoplasmic Reticulum
   Flavin Adenine Dinucleotide Oxidized [endoplasmic reticulum] → Flavin Adenine Dinucleotide Oxidized [cytosol]
   Note: diffusion - but unidirectional output from ER (to avoid loops w/ NAD/NADP) NJ

75. Transport of Formate, Endoplasmatic Reticulum
   Formate [cytosol] ⇌ Formate [endoplasmic reticulum]

76. Glucose 6-Phosphate Endoplasmic Reticular Transport via Diffusion
   D-Glucose 6-Phosphate [cytosol] ⇌ D-Glucose 6-Phosphate [endoplasmic reticulum]
   Genes: SLC37A4
   Evidence: PMID 11032333, 11140953, 11879177, 9428641

77. Glucosaminyl-Acylphosphatidylinositol Flippase, Endoplasmatic Reticulum
   Glucosaminyl-Acylphosphatidylinositol [cytosol] → Glucosaminyl-Acylphosphatidylinositol [endoplasmic reticulum]
   Evidence: PMID 14517336

78. D-Glucurono-6, 3-Lactone Transport, Endoplasmic Reticulum
   D-Glucurono-6,3-Lactone [cytosol] ⇌ D-Glucurono-6,3-Lactone [endoplasmic reticulum]
   Evidence: PMID 3779687

79. Glucose Transport, Endoplasmic Reticulum
   D-Glucose [cytosol] ⇌ D-Glucose [endoplasmic reticulum]
   Evidence: PMID 11879177

80. Glucuronate Endoplasmic Reticular Transport
   D-Glucuronate [cytosol] → D-Glucuronate [endoplasmic reticulum]

81. Intracellular Transport
   L-Glutamate [cytosol] ⇌ L-Glutamate [endoplasmic reticulum]
   Note: unknown mechanism, needed to transport glu-L out of ER in conversion of leuktrC4-> leuktrD4 NJ

82. Glutathione Transport via Diffusion
   Reduced Glutathione [cytosol] ⇌ Reduced Glutathione [endoplasmic reticulum]
   Note: unknown mechanism - NJ

83. Gulonolactone Endoplasmic Reticular Transport
   L-Gulono-1,4-Lactone [cytosol] → L-Gulono-1,4-Lactone [endoplasmic reticulum]
   Evidence: PMID 11458272

84. L-Gulonate Endoplasmic Reticular Export
   L-Gulonate [endoplasmic reticulum] → L-Gulonate [cytosol]

85. H2O Endoplasmic Reticulum Transport
   Water [cytosol] ⇌ Water [endoplasmic reticulum]

86. Hydroxylated Estrogen Derivative Transport
   4-Hydroxyestradiol [cytosol] ⇌ 4-Hydroxyestradiol [endoplasmic reticulum]
   Note: unknown mechanism, hydroxylated (inactivated) estrogen derivative needs to be transported out of the cell NJ

87. H Transporter, Endoplasmic Reticulum
   Proton [cytosol] ⇌ Proton [endoplasmic reticulum]

88. Transport of Leukotriene Intracellular
   Leukotriene A4 [cytosol] ⇌ Leukotriene A4 [endoplasmic reticulum]
   Note: unknown mechanism, presumed diffusion NJ

89. Transport of Leukotriene B4, Endoplasmatic Reticulum
   Leukotriene B4 [cytosol] ⇌ Leukotriene B4 [endoplasmic reticulum]
   Note: unknown mechanism, presumed diffusion NJ

90. Transport of Leukotriene D4, Endoplasmatic Reticulum
   Leukotriene D4 [cytosol] ⇌ Leukotriene D4 [endoplasmic reticulum]
   Note: unknown mechanism, presumed diffusion NJ

91. NADH Transporter, Endoplasmic Reticulum
   Nicotinamide Adenine Dinucleotide - Reduced [cytosol] → Nicotinamide Adenine Dinucleotide - Reduced [endoplasmic reticulum]
   Note: diffusion - but unidirectional uptake into ER (to avoid loops w/ NAD/NADP) NJ

92. Transport of NADPH, Endoplasmic Reticulum
   Nicotinamide Adenine Dinucleotide Phosphate - Reduced [cytosol] → Nicotinamide Adenine Dinucleotide Phosphate - Reduced [endoplasmic reticulum]
   Note: diffusion - but unidirectional uptake into ER (to avoid loops w/ NAD/NADP) NJ

93. Transport of NADP, Endoplasmic Reticulum
   Nicotinamide Adenine Dinucleotide Phosphate [endoplasmic reticulum] → Nicotinamide Adenine Dinucleotide Phosphate [cytosol]
   Note: diffusion - but unidirectional output from ER (to avoid loops w/ NAD/NADP) NJ

94. Transport of NAD, Endoplasmic Reticulum
   Nicotinamide Adenine Dinucleotide [endoplasmic reticulum] → Nicotinamide Adenine Dinucleotide [cytosol]
   Note: diffusion - but unidirectional output from ER (to avoid loops w/ NAD/NADP) NJ

95. Transport of Oxygen, Endoplasmic Reticulum
   Oxygen [cytosol] ⇌ Oxygen [endoplasmic reticulum]

96. Phosphatidate Scramblase
   Phosphatidate [cytosol] ⇌ Phosphatidate [endoplasmic reticulum]
   Evidence: PMID 10856717

97. Phosphatidylcholine Scramblase
   Phosphatidylcholine [cytosol] ⇌ Phosphatidylcholine [endoplasmic reticulum]
   Evidence: PMID 10856717

98. Phosphatidylethanolamine Scramblase
   Phosphatidylethanolamine [cytosol] ⇌ Phosphatidylethanolamine [endoplasmic reticulum]
   Evidence: PMID 10856717, 15311932

99. Transport of Lysophosphatidylethanolamine
   2 Phosphatidylethanolamine [cytosol] ⇌ 2 Phosphatidylethanolamine [endoplasmic reticulum]
   Genes: FABP1
   Evidence: PMID 9555061, 9054409, 9082452, 20522896, 19280719
   Note: crystal structure of LFAB revealed 2 binding sites (in contrast to IFAB which has 1:1 stoichiometry) for oleate (PMID: 9054409). LFAB is expressed in liver, kidney, intestine, pancreas, stomach and lung (PMCID: PMC2670638). Once the long chain fatty acids enter the enterocytes, bind to the FABP reversibly, for transport into the E.R. to reconstitute triacylglycerols (PMID: 20522896, PMID: 19280719).

100. Phosphate Transport, Endoplasmic Reticulum
   Orthophosphate [endoplasmic reticulum] ⇌ Orthophosphate [cytosol]
   Genes: SLC37A4
   Evidence: PMID 11879177

101. Diphosphate Transporter, Endoplasmic Reticulum
   Diphosphate [cytosol] ⇌ Diphosphate [endoplasmic reticulum]

102. Transport of Pregnenolone, Endoplasmatic Reticulum
   Pregnenolone [cytosol] ⇌ Pregnenolone [endoplasmic reticulum]
   Note: unknown mechanism NJ

103. Prostaglandin I2 Transport, Endoplasmatic Reticulum
   Prostaglandin I2 [cytosol] ⇌ Prostaglandin I2 [endoplasmic reticulum]
   Evidence: PMID 12827517, 12883891, 9187257

104. Retinoyl Glucuronide Efflux (13-Cis) from Er
   13-Cis-Retinoyl Glucuronide [endoplasmic reticulum] → 13-Cis-Retinoyl Glucuronide [cytosol]
   Evidence: PMID 14704335, 2324641

105. Retinoyl Glucuronide Efflux (13-Cis)
   13-Cis-Retinoyl Glucuronide [cytosol] → 13-Cis-Retinoyl Glucuronide [extracellular space]
   Evidence: PMID 14704335, 2324641

106. Retinoyl Glucuronide Efflux from Er
   Retinoyl Glucuronide [endoplasmic reticulum] → Retinoyl Glucuronide [cytosol]
   Evidence: PMID 14704335, 2324641

107. Retinoic Acid Transport in Er
   All-Trans-Retinoate [cytosol] → All-Trans-Retinoate [endoplasmic reticulum]
   Evidence: PMID 14704335

108. Retinoic Acid Transport in Er (13-Cis)
   13-Cis-Retinoate [cytosol] → 13-Cis-Retinoate [endoplasmic reticulum]
   Evidence: PMID 14704335

109. Transport of (2S,3R)-2-Azaniumyl-3-Hydroxyoctadecyl Phosphate
   (2S,3R)-2-Azaniumyl-3-Hydroxyoctadecyl Phosphate [cytosol] ⇌ (2S,3R)-2-Azaniumyl-3-Hydroxyoctadecyl Phosphate [endoplasmic reticulum]
   Evidence: PMID 15052333, 15585321
   Note: unknown mechanism for transport, may be vesicular/caveolar/other ... intracellular transport and extracellular export mechanisms must exist - see for example: PMID: 15585321 NJ

110. Sphinganine Intracellular Transport
   Sphinganine [endoplasmic reticulum] ⇌ Sphinganine [cytosol]
   Note: unknown mechanism - reflects interaction between different stages of endosomes and cytoplasm NJ

111. Sphingosine Intracellular Transport
   Sphingosine [cytosol] ⇌ Sphingosine [endoplasmic reticulum]
   Note: unknown mechanism, however sphingosine manages to get in different compartments of cells. NOT presumed to be flip-flop. NJ

112. Sphingosine-1-Phosphate Transport
   Sphingosine 1-Phosphate [cytosol] ⇌ Sphingosine 1-Phosphate [endoplasmic reticulum]
   Evidence: PMID 15052333, 15585321, 10751414
   Note: unknown mechanism, however sphs1p is known to have intracellular and extracellular activity and signal transduction functions (PMID: 10751414 or PMID: 15585321). NJ

113. Glucuronidated Compound Transport
   Testosterone 3-Glucosiduronic Acid [cytosol] ⇌ Testosterone 3-Glucosiduronic Acid [endoplasmic reticulum]
   Note: unknown mechanism, however glucuronidated metabolites need to get out of the cell NJ

114. Testosterone Intracellular Transport
   Testosterone [endoplasmic reticulum] ⇌ Testosterone [cytosol]
   Evidence: PMID 12770731
   Note: specific mechanism not known, proton dependence for trans-mit transport has been suggested, however directionality and stoichiometry has not yet been elucidated. see PMID: 12770731 and others NJ

115. Thromboxane A2 Intracellular Transport
   Thromboxane A2 [cytosol] ⇌ Thromboxane A2 [endoplasmic reticulum]
   Note: unknown mechanism for transport - known to be secreted from cells - unknown mechanism or pathway, TXA2tr -> TXA2te to get to EC space NJ

116. Lipid, Flip-Flop Intracellular Transport
   7Alpha,12Alpha-Dihydroxycholest-4-En-3-One [cytosol] ⇌ 7Alpha,12Alpha-Dihydroxycholest-4-En-3-One [endoplasmic reticulum]
   Evidence: PMID 12840657
   Note: cholesterol precursor, transport by "diffusion" -> actually beleived to be flip-flop mechanism (PMID: 12840657). NJ

Subsystem: Transport, endoplasmic reticular